Integrin in Cardiovascular Diseases: From Basic Research to Clinical Implications
Roles of Integrin in Cardiovascular Diseases: From Basic Research to Clinical Implications. Shuo Zhang, et al. Int J Mol Sci. 2024 Apr;25(7):4096. PMC11012347, F3

A summary diagram of integrin-based cardiovascular disease treatment methods and therapeutic drugs. (A) The use of integrin antagonists to block the binding of integrins with ligands, thereby inhibiting signal pathway transmission and CVD progression. (B) The use of NPs to enhance targeting specificity and bioavailability, delay drug release, and mitigate drug toxicity in the treatment of CVDs. Abbreviations: CVD: cardiovascular disease, VEC: vascular endothelial cell, VSMC: vascular smooth muscle cell, VEGF: vascular endothelial growth factor, NP: nanoparticle, RGD-peptide: arginine–glycine–aspartate peptide, RAP: rapamycin, cRGDfK peptide: cyclic arginyl–glycyl–aspartic acid–phenylalanine–lysine peptide, PLGA-Pep-PEG: poly (lactic-co-glycolic acid)–peptide–polyethylene glycol, RGDfC: Arg-Gly-Asp-Phe-Cys, RAP@T/R NPs: RAP targeted and responsive nanoparticles.

Possible Homo sapiens genes, matched automatically to the figure's text: FGA, FGB, FGG, IGKV2-26, EEF1B2P2, BHLHE22, COL6A1, COL6A2, COL6A3, COL6A5, COL6A6, COL7A1, COL8A1, COL8A2, COL9A1, COL9A2, COL9A3, COL10A1, COL11A1, COL11A2, COL12A1, COL13A1, COL14A1, COL15A1, COL16A1, COL17A1, COL18A1, COL19A1, COL20A1, COL21A1, COL22A1, COL23A1, COL24A1, COL25A1, COL26A1, COL27A1, COL28A1, COL1A1, COL1A2, COL4A1, COL4A2, COL4A3, COL4A4, COL4A5, COL4A6, COL5A1, COL5A2, COL5A3, VEGFA, VEGFB, VEGFC, VEGFD, PGF, SERPINA4, NPS, RNPC3, LRPAP1
